Indolelactate (cpd01394) in ModelSEED biochemistry

formula C11H10NO3, charge -1, mass 204.0; SMILES O=C([O-])C(O)Cc1c[nH]c2ccccc12; InChIKey XGILAAMKEQUXLS-UHFFFAOYSA-M

Synonyms: (indol-3-yl)lactate; 2-hydroxy-3-(1H-indol-3-yl)propanoate; 3-(indol-3-yl)lactate; Indole-3-lactic acid; indole lactate; indole-3-lactate; indolelactic acid

KEGG C02043; MetaCyc INDOLE_LACTATE; ChEBI 17282

Consumed in:
- NAD + Indolelactate <=> NADH + H+ + Indolepyruvate (rxn01447, EC 1.1.1.110)
- NADPH + O2 + H+ + Indolelactate => H2O + NADP + 6-Hydroxyindolelactate (rxn02701, EC 1.14.13.-)